Organism: Homo sapiens
Source: CellPhoneDB, functional category of intercellular communication
Parent category: receptor

Members (1):
- ACKR1

Category: artipical chemokine receptor